EC 2.3.1.57: diamine N-acetyltransferase (BRENDA) (part 2 of 5)
Expression in Homo sapiens: up-regulated (treatment of some human cancer cells, such as NCI H157 human lung carcinoma cells, with polyamine analogues N1,N12-bis(ethyl)spermine or N1,N11-bis-(ethyl)norspermine leads to a very high induction of SSAT. SSAT activity is induced via a variety of other stimuli, including toxins, hormones, cytokines, nonsteroidal anti-inflammatory agents, natural products, and stress pathways, and by ischemia-reperfusion injury. Effects of increased SSAT activity include death of pancreatic cells, blockage of regenerative tissue growth, behavioral changes, keratosis follicularis spinulosa decalvans, and hair loss. Polyamine analogs such as BE-3-3-3 or BE-3-4-3 cause a huge increase in Sat1 gene expression in certain tumor cells) [Pegg 2008]; up-regulated (antitumorigenicity of upregulated SSAT) [Liu 2009]; up-regulated (induction of SSAT gene expression by combined quinoxalines and spermidine analogue treatment, overview. The cDDP-resistant human ovarian cell line, A2780/CP, shows defective expression and inducibility of SSAT by Spm analogues, when compared to the sensitive counterpart A2780) [Marverti 2009]; up-regulated (lithium induces enzyme expression in low and high risk groups for suicide commitment as well as in controls, but it has no effect in suicide completers. Differences in lithium-induced increase in SAT1 mRNA levels, overview) [Squassina 2013]; up-regulated (the enzyme is upregulated by type I interferon beta stimulation (10000 units/ml for 16 h) or treatment with N1,N11-diethylnorspermine (0.01 mM for 16 h)) [Mounce 2016]; up-regulated (high levels of enzyme expression are measured in tumor human cell lines, and in breast, prostate and lung tumor tissue. Increases in enzyme protein contents and gene expression in primary tumors is linked to a concomitant higher level of N1-acetylamantadine in urine of cancer patients upon ingestion of amantadine) [Maksymiuk 2018]; up-regulated (the enzyme expression is elevated in aggressive brain tumors) [Thakur 2019]; up-regulated (protein expression of the enzyme is significantly up-regulated in hepatocellular carcinoma and colorectal cancer cells) [Wang 2017]
Localisation in Homo sapiens: cytosol [Quick 1993, Pegg 2008, Holst 2008, Kramer 2008]; soluble (recombinant enzyme, expressed in Escherichia coli DH5alpha, is present at a level of about 2% of the soluble protein) [Parry 1995]; mitochondrion (mitochondrial uptake may be regulated by the phosphorylation state of SSAT) [Pegg 2008]; mitochondrion (mainly) [Holst 2008]; subcellular localization study, overview [Holst 2008]
Source tissue in Homo sapiens: T47D cell (human breast carcinoma cell line) [Quick 1993]; A-549 cell (lung-cancer derived cells) [Gerner 1993]; melanoma cell line (melanoma-derived cells C8146C) [Gerner 1993]; Caco-2 cell (colon cancer cells Caco-2 and HTC-116) [Turchanowa 2001]; HTC-116 cell (colon cancer cells Caco-2 and HTC-116) [Turchanowa 2001]; small cell lung cancer cell (isozyme SSAT-2) [Chen 2003]; HEK-293 cell (activity of SSAT is increased 28fold in tetracycline-induced cells. Increase in SSAT levels in HEK-293 cells leads to depletion of polyamines and elevation in the enzymatic activities of ornithine decarboxylase and S-adenosylmethionine decarboxylase, suggestive of a compensatory reaction to increased polyamine catabolism. Increased expression of SSAT also leads to DNA damage and G2 arrest) [Zahedi 2007]; kidney [Zahedi 2007]; Caco-2 cell (induction by aspirin and different non-steroidal anti-inflammatory drugs) [Babbar 2006a]; HeLa cell [Vogel 2006]; ovary cancer cell (C13) [Marverti 2005]; A-549 cell (TNFalpha can lead to the induction of NFkappaB signaling with a concomitant increase in spermidine/spermine N1-acetyltransferase expression) [Babbar 2006b]; NCI-H157 cell (TNFalpha can lead to the induction of NFkappaB signaling with a concomitant increase in spermidine/spermine N1-acetyltransferase expression) [Babbar 2006b]; non-small cell lung cancer cell (A549 and H157. TNFalpha can lead to the induction of NFkappaB signaling with a concomitant increase in spermidine/spermine N1-acetyltransferase expression) [Babbar 2006b]; HCT-116 cell (the enzyme is inducible in response to 5-fluorouracil or oxaliplatin in parental and drugresistant HCT116 cell lines) [Allen 2007]; commercial preparation (cDNA clone of human SSAT) [Hegde 2007]; HeLa cell (transient expression in) [Butcher 2007]; HEK-293 cell [Baek 2007]; HEK-293T cell [Baek 2007]; brain cortex [Klempan 2009]; breast cancer cell (in breast tumors, SSAT is increased contributing to an increase in acetylated polyamines) [Pegg 2008]; brain (enzyme expression in reduced in brain Brodmann areas,i.e. in BA4, BA8/9, and BA11, of suicide completers) [Fiori 2009]; L56Br-C1 cell [Holst 2008]; colon carcinoma cell [Marverti 2009]; OV-2008 cell [Marverti 2009]; ovarian cancer cell (epithelial) [Marverti 2009]; C-28/I2 cell [Stanic 2009]; chondrocyte [Stanic 2009]; fibroblast (synovial fibroblasts from patients with rheumatoid arthritis or osteoarthritis) [Neidhart 2014]; Hep-G2 cell [Hyvoenen 2013, Wang 2017]
Source tissue in Homo sapiens: hepatocyte (primary) [Hyvoenen 2013]; B lymphoblastoid cell [Squassina 2013]; brain [Squassina 2013]; Huh-7 cell [Mounce 2016]; A-549 cell [Maksymiuk 2018]; breast cancer cell [Maksymiuk 2018]; bronchial epithelial cell [Maksymiuk 2018]; LNCaP cell [Maksymiuk 2018]; lung cancer cell [Maksymiuk 2018]; mammary epithelial cell [Maksymiuk 2018]; the enzyme is not detected in noncancerous human cells [Maksymiuk 2018]; prostate adenocarcinoma cell [Maksymiuk 2018]; prostate epithelium cell [Maksymiuk 2018]; T-47D cell [Maksymiuk 2018]; glioma cell [Thakur 2019]; BEL-7402 cell [Wang 2017]; colorectal cancer cell [Wang 2017]; HCT-116 cell [Wang 2017]; hepatoma cell [Wang 2017]; HT-29 cell [Wang 2017]; SMMC-7721 cell [Wang 2017]
Post-translational modification in Homo sapiens: no modification (no posttranslational modification specific to eukaryotes is needed for enzyme activity) [Parry 1995]; phosphoprotein (purified SSAT is phosphorylated by casein kinase II) [Coleman 2001]; selfacetylation of Lys26 in the presence of acetyl-cCoA and in absence of substrate [Bewley 2006]; phosphoprotein [Pegg 2008]
Variants in Homo sapiens: E152Q (mutation disrupts binding of stabilizing N1,N12-bis(ethyl)spermine to enzyme) [Coleman 2001]; E170Stop (mutation stabilizes enzyme, due to the lack of ubiquinated complexes) [Coleman 2001]; E171Q (mutation results in a marked stabilization of enzyme, due to the lack of formation of high-molecular-mass complexes with ubiquitin) [Coleman 2001]; E172A (mutation stabilizes enzyme, due to the lack of ubiquinated complexes) [Coleman 2001]; E173A (mutation stabilizes enzyme, due to the lack of ubiquinated complexes) [Coleman 2001]; K111R (mutant with the same activity as wild-type enzyme, but reduced half-life) [Coleman 2001]; K141R (mutant with 35% of activity of wild-type enzyme, increased Km for spermidine and reduced half-life) [Coleman 2001]; K158R (mutant with 139% of activity of wild-type enzyme) [Coleman 2001]; K161R (mutant with the same activity as wild-type enzyme) [Coleman 2001]; K166R (mutant with 78% of activity of wild-type enzyme) [Coleman 2001]; K22R (mutant with 149% of activity of wild-type enzyme, but reduced half-life) [Coleman 2001]; K26R (mutant with 120% of activity of wild-type enzyme) [Coleman 2001]; K39R (mutant with the same activity as wild-type enzyme) [Coleman 2001]; K3R (mutant with 134% of activity of wild-type enzyme) [Coleman 2001]; K61R (mutant with the same activity as wild-type enzyme) [Coleman 2001]; K87R (mutant with 70% of activity of wild-type enzyme, but significantly longer half-life, suggesting that Lys-87 may be the preferred site for ubiquination) [Coleman 2001]; R101K (site-directed mutagenesis of SSAT1 protein, ability to promote hypoxia-inducible factor-1 (HIF-1alpha) degradation reduced) [Baek 2007]; transgenic overexpression of SSAT protects from kainate and epilepsy-like seizure activity induction by pentylenetetrazol [Pegg 2008]; S82D/T83A (inactive mutant) [Pegg 2008]; 18 promoter polymorphisms of SAT1 are identified in French-Canadian population, haplotypes and genotyping, overview [Fiori 2009]; small interfering RNAs (siRNAs) against SSAT-1 are transfected weekly in rheumatoid arthritis synovial fibroblasts [Neidhart 2014]; knockdown of enzyme SSAT1 in Hep-G2 cells and in primary hepatocytes [Hyvoenen 2013]
Subunits in Homo sapiens: tetramer (x * 21000 + x * 23000, two bands, enzyme is probably a tetramer, recombinant enzyme, SDS-PAGE) [Parry 1995]; homodimer (2 * 20000, subunit size of 171 amino acids) [Coleman 2001]; dimer (two dimer conformations are observed: a symmetric form with two open surface channels capable of binding substrate or cofactor, and an asymmetric form in which only one of the surface channels appears capable of binding and acetylating polyamines) [Bewley 2006]; homodimer (structure analysis, overview) [Pegg 2008]
Molecular weight in Homo sapiens: 21000 Da (x * 21000 + x * 23000, two bands, enzyme is probably a tetramer, recombinant enzyme, SDS-PAGE) [Parry 1995]; 23000 Da (x * 21000 + x * 23000, two bands, enzyme is probably a tetramer, recombinant enzyme, SDS-PAGE) [Parry 1995]; 75000 Da (gel filtration) [Parry 1995]; 20000 Da (2 * 20000, subunit size of 171 amino acids) [Coleman 2001]
pH optimum in Homo sapiens: 7.2 (assay at) [Chen 2003]; 7.8 (assay at) [Aubel 2003]; 8 (determined by pH activity profile) [Hegde 2007]
pH range in Homo sapiens: 6.7-9.1 (activity monitored every 0.3 pH units, bell shaped pH activity profile, depending on ionization state of two groups with apparent pKa values of 7.27 and 8.87) [Hegde 2007]
Temperature optimum in Homo sapiens: 30 °C (assay at) [Parry 1995, Coleman 2001, Aubel 2003]; 37 °C (assay at) [Chen 2003]
Stability in Homo sapiens: native protein conformation is unstable, polyamine analogues such as N1,N12-bis(ethyl)spermine greatly stabilize, conformational changes caused by their binding prevent the efficient polyubiquination of enzyme and therefore its degradation [Coleman 2001]
Storage in Homo sapiens: -70°C, several weeks, stable [Parry 1995]
Crystal structure in Homo sapiens: precipitation with polyethylene glycol, high resolution structures of wild-type and mutant SSAT, as the free dimer and in binary and ternary complexes with CoA, acetyl-CoA, spermine, and the inhibitor N1,N11-bis-(ethyl)-norspermine [Bewley 2006]; three-dimensional crystal structure of SSAT with bound bisubstrate inhibitor, solved at 2.3 A resolution, hanging drop method, data and refinement statistics [Hegde 2007]; SSAT bound to a bisubstrate analogue N1-spermine-acetyl-CoA [Pegg 2008]
Cloning in Homo sapiens: cloning and expression of cDNA encoding enzyme in Escherichia coli DH5alpha leads to a significant reduction in the cell growth rate [Parry 1995]; cloning and conditional expression of cDNA encoding enzyme in Escherichia coli CAG2242 results in a decrease of endogenous spermidine contents and growth rates [Ignatenko 1996]; complete SSAT cDNA is cloned, tetracyclin-regulated cDNA is expressed in MCF-7 human breast carcinoma cells, conditional overexpression lowers polyamine pools, inhibits cell growth and enhances growth sensitivity to certain analogs [Vujcic 2000]; plasmid pSAT9.3, containing SSAT cDNA cloned into Bluescript vector, is used to express the protein from the T7 promoter using rabbit reticulocyte TNT coupled expression system [Coleman 2001]; DNA and amino acid sequence determination of isozyme SSAT-2, localization of isozyme SSAT-2 on chromosome 17p13.1, expression of isozyme SSAT-2 in HEK-293 cells [Chen 2003]; localization of isozyme SSAT-1 on chromosome Xp22 [Chen 2003]; enzyme expression, with or without fused luciferase gene, in HeLa cells possessing a stress-activated protein/extracellular signal-regulated protein kinase, amino acid deprivation upregulates enzyme expression level of 2 different mRNA forms, the effects of different amino acids, especially leucine, arginine, and methionine, are differently high and long-lasting, expression analysis under different conditions, overview [Aubel 2003]; transfection of the SSAT repressed C13 cells with two expression vectors driving human SSAT overexpression by diverse promoters. SSAT overexpression inhibits cell growth and enhances growth sensitivity to N1,N12-bis(ethyl)spermine in C13 cells [Marverti 2005]; expression in Escherichia coli [Bewley 2006]; expressed in Escherichia coli, strains Nova Blue and BL21(DE3), plasmid pET-28a [Hegde 2007]; expressed in Escherichia coli, FLAG-tagged SSAT protein and SSAT protein fused to Renilla luciferase [Butcher 2007]; expressed in Escherichia coli BL21-Gold(DE3)pLysS cells, transformed with pGEX expression vectors [Baek 2007]; SAT1, microarray expression analysis in brains of control individuals and depressed individuals who have died by suicide, overview [Klempan 2009]; gene Sat1, located on the X chromosome at Xp22.1, DNA and amino acid sequence analysis, genetic structure, overview [Pegg 2008]; SAT1 gene, located on the X chromosome, genotyping [Fiori 2009]; expression of SSAT in MGC803 and SGC7901 cells, two gastric cancer cell lines, using an adenoviral vector, recombinant enzyme expression inhibits cell growth in vitro and in vivo, Ad-SSAT arrests gastric cancer cells in S phase, mediated through downregulation of the cyclin A-E2F signaling pathway, polyamine contents in the cells, overview [Liu 2009]
Cloning in Homo sapiens: SSAT overexpression in prostate cancer cells leads to a massive increase in intracellular and extracellular acetylated spermidine and to a 6-20fold increase in biosynthetic enzyme activities, overview. In the presence of 4-fluoro-ornithine, SSAT overexpression leads to the sequential appearance of fluorinated putrescine, spermidine, acetylated spermidine, and spermine [Kramer 2008]; expression of SSAT in HT-29 cells and LoVo cells, two colorectal cancer cell lines, using an adenoviral vector, recombinant enzyme expression causes arrest of cell cycle and cell growth in the S-phase [Sun 2008]; transduction of HEK-293T cells with an adenovirus encoding the enzyme and enzyme overexpression [Mandal 2015]; gene sat1, quantitative one-step real-time PCR enzyme expression analysis [Squassina 2013]; gene ssat1, sequence comparison, expression profile, and phylogenetic analysis of ssat-like genes, recombinant expression of N-terminally GST- or His6-tagged enzyme in Escherichia coli strain BL21, recombinant expression in HEK-293T cells [Lien 2013]; expressed in U-87MG cells [Thakur 2019]
Purification in Homo sapiens: 62fold purification of recombinant enzyme, expressed in Escherichia coli DH5alpha [Parry 1995]; gel filtration, recombinant protein, all purification procedures at 4°C [Hegde 2007]; gel filtration, recombinant protein [Butcher 2007, Baek 2007]; recombinant N-terminally GST- or His6-tagged enzyme from Escherichia coli strain BL21 by affinity chromatography [Lien 2013]
Application in Homo sapiens: medicine (induction of enzyme may be critical for the inhibition of tumor cell growth) [Parry 1995]; medicine (the ability of polyamine analogues to induce N1SSAT activity correlates with the ability to inhibit growth and viability of human tumor-derived cells) [Ignatenko 1996]; medicine (development of SSAT induction strategies to circumvent the ability of tumor cells to escape the antitumor activity of polyamine inhibitors such as alpha-difluoromethylornithine by salvaging exogenous polyamines) [Vujcic 2000]; pharmacology (compounds capable of potently inducing SSAT and having favorable pharmacological properties in animals are potential anticancer agents) [Vujcic 2000]; medicine (logical target for tumor prevention) [Turchanowa 2001]; medicine (in kidneys subjected to ischemia-reperfusion injury, one mechanism through which increased expression of SSAT may cause cellular injury and organ damage is through induction of DNA damage and the disruption of cell cycle) [Zahedi 2007]; medicine (activation of the enzyme by aspirin and different non-steroidal anti-inflammatory drugs may be a common property of non-steroidal anti-inflammatory drugs that plays an important role in their chemopreventive actions in colorectal cancer) [Babbar 2006a]; medicine (the enzyme may be an important target for therapeutic intervention in colorectal cancer) [Allen 2007]; drug development (SSAT may also be a useful target in diseases other than cancer) [Pegg 2008]; medicine (treatment of human C-28/I2 chondrocytes with polyamine analogue N1,N11-diethylnorspermine rapidly induces spermidine/spermine N1-acetyltransferase and spermine oxidase activities, and down-regulates ornithine decarboxylase. The treatment does not provoke cell death and caspase activation when given alone for 24 h, but causes a caspase-3 and -9 dependent apoptosis in chondrocytes further exposed to cycloheximide. The simultaneous addition of N1,N11-diethylnorspermine and cycloheximide rapidly increases caspase activity in C-28/I2 cells in the absence of spermidine/spermineN1-acetyltransferase and spermine oxidase induction or significant reduction of polyamine levels. Caspase activation induced by N1,N11-diethylnorspermine plus cycloheximide is not prevented by a N1-acetylpolyamine oxidase inhibitor) [Stanic 2009]; medicine (amantadine can be used to determine enzyme cellular activity by measuring excretion of N1-acetylamantadine which may indicate the presence of cancer) [Maksymiuk 2018]
Application in Homo sapiens: medicine (the enzyme is a veritable therapeutic target in glioblastoma that controls tumor cell stemness and aggressiveness. The enzyme promotes resistance to radiotherapy) [Thakur 2019]
Names used in Homo sapiens: spermidine/spermine N1-acetyltransferase [Chen 2003, Aubel 2003, Zahedi 2007, Babbar 2006a, Allen 2007, Bewley 2006, Butcher 2007, Fiori 2009, Holst 2008, Marverti 2009, Kramer 2008, Sun 2008, Neidhart 2014, Squassina 2013, Wang 2017]; SSAT-1 [Chen 2003, Neidhart 2014, Maksymiuk 2018]; SSAT-2 [Chen 2003]; SSAT [Aubel 2003, Zahedi 2007, Babbar 2006a, Bewley 2006, Hegde 2007, Butcher 2007, Pegg 2008, Liu 2009, Holst 2008, Marverti 2009, Kramer 2008, Sun 2008, Keinanen 2014, Mounce 2016, Wang 2017]; spermidine/spermine N1-acetyltransferase 2 [Vogel 2006]; SSAT2 [Vogel 2006]; spermidine/spermine N1-acetyltransferase 1 [Baek 2007, Simonian 2007, Klempan 2009, Neidhart 2014, Mandal 2015, Lien 2013, Thakur 2019]; SSAT1 [Baek 2007, Simonian 2007, Hyvoenen 2013, Lien 2013]; SAT1 [Klempan 2009, Fiori 2009, Mandal 2015, Squassina 2013, Mounce 2016, Thakur 2019]; SSAT is a member of the GCN5-related N-acetyltransferase, GNAT, family [Pegg 2008]; spermidine/spermine-N1-acetyltransferase [Pegg 2008, Hyvoenen 2013]; spermidine /spermine N1-acetyltransferase [Liu 2009]; spermidine/spermine-N 1-acetyltransferase [Keinanen 2014]; spermidine-spermine acetyltransferase [Mounce 2016]; spermidine/spermine N1-acetyltransferase-1 [Maksymiuk 2018]

References:
[Quick 1993] Quick, D.M.; Wallace, H.M. Induction of spermidine/spermine N1-acetyltransferase in human breast carcinoma cells. A possible role for calcium (1993), Biochem. Pharmacol., 46, 969-974.
[Parry 1995] Parry, L.; Lopez-Ballester, J.; Wiest, L.; Pegg, A.E. Effect of expression of human spermidine/spermine N1-acetyltransferase in Escherichia coli (1995), Biochemistry, 34, 2701-2709.
[Ignatenko 1996] Ignatenko, N.A.; Fish, J.L.; Shassetz, L.R.; Woolridge, D.P.; Gerner, E.W. Expression of the human spermidine/spermine N1-acetyltransferase in spermidine acetylation-deficient Escherichia coli (1996), Biochem. J., 319, 435-440.
[Gerner 1993] Gerner, E.W.; Kurtts, T.A.; Fuller, D.J.M.; Casero, R.A., Jr. Stress induction of the spermidine/spermine N1-acetyltransferase by a post-transcriptional mechanism in mammalian cells (1993), Biochem. J., 294, 491-495.
[Vujcic 2000] Vujcic, S.; Halmekyto, M.; Diegelman, P.; Gan, G.; Kramer, D.L.; Janne, J.; Porter, C.W. Effects of conditional overexpression of spermidine/spermine N1-acetyltransferase on polyamine pool dynamics, cell growth, and sensitivity to polyamine analogs (2000), J. Biol. Chem., 275, 38319-38328.
[Coleman 2001] Coleman, C.S.; Pegg, A.E. Polyamine analogues inhibit the ubiquitination of spermidine/spermine N1-acetyltransferase and prevent its targeting to the proteasome for degradation (2001), Biochem. J., 358, 137-145.
[Turchanowa 2001] Turchanowa, L.; Dauletbaev, N.; Milovic, V.; Stein, J. Nonsteroidal anti-inflammatory drugs stimulate spermidine/spermine acetyltransferase and deplete polyamine content in colon cancer cells (2001), Eur. J. Clin. Invest., 31, 887-893.
[Chen 2003] Chen, Y.; Vujcic, S.; Liang, P.; Diegelman, P.; Kramer, D.L.; Porter, C.W. Genomic identification and biochemical characterization of a second spermidine/spermine N1-acetyltransferase (2003), Biochem. J., 373, 661-667.
[Aubel 2003] Aubel, C.; Chabanon, H.; Carraro, V.; Wallace, H.M.; Brachet, P. Expression of spermidine/spermine N1-acetyltransferase in HeLa cells is regulated by amino acid sufficiency (2003), Int. J. Biochem. Cell Biol., 35, 1388-1398.
[Zahedi 2007] Zahedi, K.; Bissler, J.J.; Wang, Z.; Josyula, A.; Lu, L.; Diegelman, P.; Kisiel, N.; Porter, C.W.; Soleimani, M. Spermidine/spermine N1-acetyltransferase overexpression in kidney epithelial cells disrupts polyamine homeostasis, leads to DNA damage, and causes G2 arrest (2007), Am. J. Physiol. Cell Physiol., 292, C1204-C1215.
[Babbar 2006a] Babbar, N.; Gerner, E.W.; Casero, R.A. Induction of spermidine/spermine N1-acetyltransferase (SSAT) by aspirin in Caco-2 colon cancer cells (2006), Biochem. J., 394, 317-324.
[Vogel 2006] Vogel, N.L.; Boeke, M.; Ashburner, B.P. Spermidine/spermine N1-acetyltransferase 2 (SSAT2) functions as a coactivator for NF-kappaB and cooperates with CBP and P/CAF to enhance NF-kappaB-dependent transcription (2006), Biochim. Biophys. Acta, 1759, 470-477.
[Marverti 2005] Marverti, G.; Giuseppina Monti, M.; Pegg, A.E.; McCloskey, D.E.; Bettuzzi, S.; Ligabue, A.; Caporali, A.; DArca, D.; Moruzzi, M.S. Spermidine/spermine N1-acetyltransferase transient overexpression restores sensitivity of resistant human ovarian cancer cells to N1,N12-bis(ethyl)spermine and to cisplatin (2005), Carcinogenesis, 26, 1677-1686.
[Babbar 2006b] Babbar, N.; Hacker, A.; Huang, Y.; Casero, R.A. Tumor necrosis factor alpha induces spermidine/spermine N1-acetyltransferase through nuclear factor kappaB in non-small cell lung cancer cells (2006), J. Biol. Chem., 281, 24182-24192.
[Allen 2007] Allen, W.L.; McLean, E.G.; Boyer, J.; McCulla, A.; Wilson, P.M.; Coyle, V.; Longley, D.B.; Casero, R.A.; Johnston, P.G. The role of spermidine/spermine N1-acetyltransferase in determining response to chemotherapeutic agents in colorectal cancer cells (2007), Mol. Cancer Ther., 6, 128-137.
[Bewley 2006] Bewley, M.C.; Graziano, V.; Jiang, J.; Matz, E.; Studier, F.W.; Pegg, A.E.; Coleman, C.S.; Flanagan, J.M. Structures of wild-type and mutant human spermidine/spermine N1-acetyltransferase, a potential therapeutic drug target (2006), Proc. Natl. Acad. Sci. USA, 103, 2063-2068.
[Hegde 2007] Hegde, S.S.; Chandler, J.; Vetting, M.W.; Yu, M.; Blanchard, J.S. Mechanistic and structural analysis of human spermidine/spermine N1-acetyltransferase (2007), Biochemistry, 46, 7187-7195.
[Butcher 2007] Butcher, N.J.; Broadhurst, G.M.; Minchin, R.F. Polyamine-dependent regulation of spermidine-spermine N1-acetyltransferase mRNA translation (2007), J. Biol. Chem., 282, 28530-28539.
[Baek 2007] Baek, J.H.; Liu, Y.V.; McDonald, K.R.; Wesley, J.B.; Zhang, H.; Semenza, G.L. Spermidine/spermine N(1)-acetyltransferase-1 binds to hypoxia-inducible factor-1alpha (HIF-1alpha) and RACK1 and promotes ubiquitination and degradation of HIF-1alpha (2007), J. Biol. Chem., 282, 33358-33366.
[Simonian 2007] Simonian, A.; Khomutov, A.; Hyvonen, T.; Grigorenko, N.; Keinanen, T.; Vepsalainen, J.; Alhonen, L.; Janne, J. Novel CoA-polyamine conjugates for effective inhibition of spermine/spermidine-N1-acetyltransferase (2007), Nucleosides Nucleotides Nucleic Acids, 26, 1245-1248.
[Klempan 2009] Klempan, T.; Rujescu, D.; Mérette, C.; Himmelman, C.; Sequeira, A.; Canetti, L.; Fiori, L.; Schneider, B.; Bureau, A.; Turecki, G. Profiling brain expression of the spermidine/spermine N1-acetyltransferase 1 (SAT1) gene in suicide (2009), Am. J. Med. Genet. B Neuropsychiatr. Genet., 150, 934-943.
[Pegg 2008] Pegg, A. Spermidine/spermine-N1-acetyltransferase: A key metabolic regulator (2008), Am. J. Physiol. Endocrinol. Metab., 294, 995-1010.
[Fiori 2009] Fiori, L.M.; Mechawar, N.; Turecki, G. Identification and characterization of spermidine/spermine N1-acetyltransferase promoter variants in suicide completers (2009), Biol. Psychiatry, 66, 460-467.
[Liu 2009] Liu, B.; Sun, H.; Wang, W.; Li, W.; Yan, Y.F.; Chen, S.M.; Yang, Y.P.; Xu, C.X.; Xin, J.X.; Liu, X.X. Adenovirus vector-mediated upregulation of spermidine /spermine N1-acetyltransferase impairs human gastric cancer growth in vitro and in vivo (2009), Cancer Sci., 100, 2126-2132.
[Holst 2008] Holst, C.; Nevsten, P.; Johansson, F.; Carlemalm, E.; Oredsson, S. Subcellular distribution of spermidine/spermine N1-acetyltransferase (2008), Cell Biol. Int., 32, 39-47.
[Marverti 2009] Marverti, G.; Ligabue, A.; Guerrieri, D.; Paglietti, G.; Piras, S.; Costi, M.P.; Farina, D.; Frassineti, C.; Monti, M.G.; Moruzzi, M.S. Spermidine/spermine N1-acetyltranferase modulation by novel folate cycle inhibitors in cisplatin-sensitive and -resistant human ovarian cancer cell lines (2009), Gynecol. Oncol., 117, 202-210.
[Kramer 2008] Kramer, D.; Diegelman, P.; Jell, J.; Vujcic, S.; Merali, S.; Porter, C. Polyamine acetylation modulates polyamine metabolic flux, a prelude to broader metabolic consequences (2008), J. Biol. Chem., 283, 4241-4251.
[Sun 2008] Sun, H.; Liu, B.; Wang, W.; Jiang, G.S.; Li, W.; Yang, Y.P.; Xu, C.X.; Yan, Y.F.; Liu, X.X. Adenovirus-mediated expression of spermidine/spermine N1-acetyltransferase gene induces S-phase arrest in human colorectal cancer cells (2008), Oncol. Rep., 20, 1229-1235.
[Stanic 2009] Stanic, I.; Facchini, A.; Borzi, R.; Stefanelli, C.; Flamigni, F. The polyamine analogue N1,N11-diethylnorspermine can induce chondrocyte apoptosis independently of its ability to alter metabolism and levels of natural polyamines (2009), J. Cell. Physiol., 219, 109-116.
[Neidhart 2014] Neidhart, M.; Karouzakis, E.; Juengel, A.; Gay, R.E.; Gay, S. Inhibition of spermidine/spermine N1-acetyltransferase activity: a new therapeutic concept in rheumatoid arthritis (2014), Arthritis Rheumatol., 66, 1723-1733.
[Mandal 2015] Mandal, S.; Mandal, A.; Park, M.H. Depletion of the polyamines spermidine and spermine by overexpression of spermidine/spermine N1-acetyltransferase 1 (SAT1) leads to mitochondria-mediated apoptosis in mammalian cells (2015), Biochem. J., 468, 435-447.
[Hyvoenen 2013] Hyvoenen, M.; Weisell, J.; Khomutov, A.; Alhonen, L.; Vepsaelaeinen, J.; Keinaenen, T. Metabolism of triethylenetetramine and 1,12-diamino-3,6,9-triazadodecane by the spermidine/spermine-N1-acetyltransferase and thialysine acetyltransferase (2013), Drug Metab. Dispos., 41, 30-32.
[Squassina 2013] Squassina, A.; Manchia, M.; Chillotti, C.; Deiana, V.; Congiu, D.; Paribello, F.; Roncada, P.; Soggiu, A.; Piras, C.; Urbani, A.; Robertson, G.S.; Keddy, P.; Turecki, G.; Rouleau, G.A.; Alda, M.; Del Zompo, M. Differential effect of lithium on spermidine/spermine N1-acetyltransferase expression in suicidal behaviour (2013), Int. J. Neuropsychopharmacol., 16, 2209-2218.
[Lien 2013] Lien, Y.C.; Ou, T.Y.; Lin, Y.T.; Kuo, P.C.; Lin, H.J. Duplication and diversification of the spermidine/spermine N1-acetyltransferase 1 genes in zebrafish (2013), PLoS ONE, 8, e54017.
[Keinanen 2014] Keinanen, T.; Hyvonen, T.; Vepsalainen, J.; Alhonen, L.; Khomutov, A.; Janne, J. Stable analogues of coenzyme-substrate complex of spermidine/spermine-N 1-acetyltransferase reaction. Synthesis and interaction with the enzyme (2014), Russ. J. Bioorg. Chem., 40, 155-161.
[Mounce 2016] Mounce, B.C.; Poirier, E.Z.; Passoni, G.; Simon-Loriere, E.; Cesaro, T.; Prot, M.; Stapleford, K.A.; Moratorio, G.; Sakuntabhai, A.; Levraud, J.P.; Vignuzzi, M. Interferon-induced spermidine-spermine acetyltransferase and polyamine depletion restrict Zika and chikungunya viruses (2016), Cell Host Microbe, 20, 167-177 .
[Maksymiuk 2018] Maksymiuk, A.W.; Sitar, D.S.; Ahmed, R.; Cheng, B.; Bach, H.; Bagchi, R.A.; Aroutiounova, N.; Tappia, P.S.; Ramjiawan, B. Spermidine/spermine N1-acetyltransferase-1 as a diagnostic biomarker in human cancer (2018), Future Sci. OA, 4, FSO345 .
[Thakur 2019] Thakur, V.S.; Aguila, B.; Brett-Morris, A.; Creighton, C.J.; Welford, S.M. Spermidine/spermine N1-acetyltransferase 1 is a gene-specific transcriptional regulator that drives brain tumor aggressiveness (2019), Oncogene, 38, 6794-6800 .
[Wang 2017] Wang, C.; Ruan, P.; Zhao, Y.; Li, X.; Wang, J.; Wu, X.; Liu, T.; Wang, S.; Hou, J.; Li, W.; Li, Q.; Li, J.; Dai, F.; Fang, D.; Wang, C.; Xie, S. Spermidine/spermine N1-acetyltransferase regulates cell growth and metastasis via AKT/beta-catenin signaling pathways in hepatocellular and colorectal carcinoma cells (2017), Oncotarget, 8, 1092-1109 .